Pathway figure: Cyclophosphamide metabolic pathway (adapted from Jonge et al., 2005 )
Paper: Pharmacokinetics and Pharmacogenetics of Cyclophosphamide in a Neonate and Infant Childhood Cancer Patient Population. Shelby Barnett, et al. Pharmaceuticals (Basel). 2021 Mar;14(3):272. PMC8002238, F1
Automatic matches of the figure's words to Homo sapiens gene names (unchecked): CYP2B6, CYP2C9, CYP2C19, CYP3A4

Caption: Cyclophosphamide metabolic pathway (adapted from Jonge et al., 2005 []). Active metabolites are bold, metabolites measured in this study are blue. CYP; Cytochrome P450, ADH; Alcohol dehydrogenase, ALDH; aldehyde dehydrogenase, GST; Glutathione-S-transferase.
